MNXR143997: reaction in the MetaNetX namespace

Reaction: UDP (MNXM1102128) + Glc-AATGal-PP-undecaprenol (MNXM164798) + H(+) (MNXM1) = UDP-alpha-D-glucose (MNXM1364019) + 2-acetamido-4-amino-2,4,6-trideoxy-alpha-D-galactosyl-diphospho-ditrans,octacis-undecaprenol (MNXM148959)
Mass and charge balanced.
Compounds:
- UDP (MNXM1102128; chebi:58223), C9H11N2O12P2, charge -3, SMILES O=C1C=CN([C@@H]2O[C@H](COP(=O)([O-])OP(=O)([O-])[O-])[C@@H](O)[C@H]2O)C(=O)N1
- Glc-AATGal-PP-undecaprenol (MNXM164798; metacycM:CPD-19322), C69H115N2O15P2, charge -1, SMILES CC(=O)N[C@H]1[C@H](OP(=O)([O-])OP(=O)([O-])OC/C=C(/C)CC/C=C(/C)CC/C=C(/C)CC/C=C(/C)CC/C=C(/C)CC/C=C(/C)CC/C=C(/C)CC/C=C(/C)CC/C=C(\C)CC/C=C(\C)CCC=C(C)C)O[C@H](C)[C@H]([NH3+])[C@@H]1O[C@@H]1O[C@H](CO)[C@@H](O)[C@H](O)[C@H]1O
- H(+) (MNXM1; mnx:PROTON), H, charge 1, SMILES [H+]
- UDP-alpha-D-glucose (MNXM1364019; chebi:58885), C15H22N2O17P2, charge -2, SMILES O=C1C=CN([C@@H]2O[C@H](COP(=O)([O-])OP(=O)([O-])O[C@H]3O[C@H](CO)[C@@H](O)[C@H](O)[C@H]3O)[C@@H](O)[C@H]2O)C(=O)N1
- 2-acetamido-4-amino-2,4,6-trideoxy-alpha-D-galactosyl-diphospho-ditrans,octacis-undecaprenol (MNXM148959; metacycM:CPD-16607), C63H105N2O10P2, charge -1, SMILES CC(=O)N[C@H]1[C@@H](OP(=O)([O-])OP(=O)([O-])OC/C=C(/C)CC/C=C(/C)CC/C=C(/C)CC/C=C(/C)CC/C=C(/C)CC/C=C(/C)CC/C=C(/C)CC/C=C(/C)CC/C=C(\C)CC/C=C(\C)CCC=C(C)C)O[C@H](C)[C@H]([NH3+])[C@@H]1O
EC numbers: 2.4.1

The same reaction in each source database:
- MetaCyc RXN-18042: UDP-alpha-D-glucose + 2-acetamido-4-amino-2,4,6-trideoxy-alpha-D-galactosyl-diphospho-ditrans,octacis-undecaprenol => Glc-AATGal-PP-undecaprenol + UDP + H+
- ModelSEED rxn45720: UDP-glucose + 2-acetamido-4-amino-2,4,6-trideoxy-alpha-D-galactosyl-diphospho-ditrans,octacis-undecaprenol = UDP + Glc-AATGal-PP-undecaprenol
